MNXR107474: propane-1,2-diol hydro-lyase

Reaction: propane-1,2-diol = propanal + H2O
Mass and charge balanced.
EC numbers: 4.2.1.28 (propanediol dehydratase)

The same reaction in each source database:
- KEGG R02376 (propane-1,2-diol hydro-lyase): Propane-1,2-diol <=> Propanal + H2O
- Rhea 14569: propane-1,2-diol = propanal + H2O
- ModelSEED rxn01709 (propane-1,2-diol hydro-lyase; Propane-1,2-diol hydro-lyase; R02376): 1,2-Propanediol = H2O + Propanal
